MiRNAs on gliogenesis
New insights on the role of microRNAs in retinal Müller glial cell function. Weijie Jiang, et al. Br J Ophthalmol. 2024 Mar;108(3):111. PMC10894836, F2

The role of miRNAs on gliogenesis. During the differentiation of retinal progenitor cells (RPCs) into MGs, let-7 may inhibit the self-renewal ability of RPCs by targeting the DNA structural protein HMGA2, which promotes the differentiation of RPCs and, therefore, the gliogenesis of Müller cells. miR-7a can target Notch3, thereby attenuating Notch signalling, which promotes the differentiation of Müller cells from RPCs. MiR-9/9 and miR-124 may inhibit the expression of Sox9, which also affects the Notch signalling pathway and thereby regulates gliogenesis in Müller cells.

Text mining of the figure suggests these Homo sapiens genes: AN, HMGA2, NOTCH3, SOX9, CCND3
